Enzyme: (S)-limonene 3-monooxygenase
EC 1.14.14.99
Class: Oxidoreductases > Acting on paired donors, with incorporation or reduction of molecular oxygen > With reduced flavin or flavoprotein as one donor, and incorporation of one atom of oxygen into the other donor
Systematic name: (S)-limonene,[reduced NADPH---hemoprotein reductase]:oxygen oxidoreductase (3-hydroxylating)
Also called: (-)-limonene 3-hydroxylase; (-)-limonene 3-monooxygenase; CYP71D15 (gene name)

Reaction
- (S)-limonene + [reduced NADPH---hemoprotein reductase] + O2 = (-)-trans-isopiperitenol + [oxidized NADPH---hemoprotein reductase] + H2O

Reactions in KEGG
- (S)-Limonene + [Reduced NADPH---hemoprotein reductase] + Oxygen <=> (-)-trans-Isopiperitenol + [Oxidized NADPH---hemoprotein reductase] + H2O (R02469)

Substrates
- (S)-limonene; [reduced NADPH---hemoprotein reductase]; O2

Products
- (-)-trans-isopiperitenol; [oxidized NADPH---hemoprotein reductase]; H2O

Pathways
- Monoterpenoid biosynthesis (map00902)
- Biosynthesis of secondary metabolites (map01110)

Comment
- A cytochrome P-450 (heme-thiolate) protein from peppermint (Mentha piperita).

Orthologs
- (S)-limonene 3-monooxygenase (CYP71D13_15_95, K15089)

History
- EC 1.14.14.99 created 1992 as EC 1.14.13.47, modified 2003, transferred 2018 1.14.14.99

References
- Karp F et al. Monoterpene biosynthesis: specificity of the hydroxylations of (-)-limonene by enzyme preparations from peppermint (Mentha piperita), spearmint (Mentha spicata), and perilla (Perilla frutescens) leaves. Arch Biochem Biophys 276:219-26 (1990) PMID:2297225
- Lupien S et al. Regiospecific cytochrome P450 limonene hydroxylases from mint (Mentha) species: cDNA isolation, characterization, and functional expression of (-)-4S-limonene-3-hydroxylase and (-)-4S-limonene-6-hydroxylase. Arch Biochem Biophys 368:181-92 (1999) PMID:10415126
- Wust M et al. Hydroxylation of limonene enantiomers and analogs by recombinant (-)-limonene 3- and 6-hydroxylases from mint (Mentha) species: evidence for catalysis within sterically constrained active sites. Arch Biochem Biophys 387:125-36 (2001) PMID:11368174
